# AP5M1
Organism: Homo sapiens

Complexes listed under this subunit:
AP5 adaptor complex: AP5Z1, AP5B1, AP5M1, AP5S1 [CORUM, ComplexPortal; PMID 23167973, 14755292, 10611976, 22022230]